Reaction catalysed:
- nitrilotriacetate + FMNH2 + O2 = aminodiacetate + FMN + glyoxylate + H2O
Rhea reactions: nitrilotriacetate + FMNH2 + O2 = aminodiacetate + FMN + glyoxylate + H2O (RHEA:31359)

Swiss-Prot proteins (1 in 1 organisms):
- Aminobacter aminovorans (Chelatobacter heintzii): ntaA (P54989)

This is EC 1.14.14.10, nitrilotriacetate monooxygenase.
Class: Oxidoreductases (EC 1.-.-.-) > Acting on paired donors, with incorporation or reduction of molecular oxygen. The oxygen incorporated need not be derived from O2 (EC 1.14.-.-) > With reduced flavin or flavoprotein as one donor, and incorporation of one atom of oxygen (EC 1.14.14.-)
Comments:
- The enzyme from Aminobacter aminovorans (previously Chelatobacter heintzii) is part of a two component system that also includes EC 1.5.1.42 (FMN reductase), which provides reduced flavin mononucleotide for this enzyme.
